Endotoxins
Rattus norvegicus, Comparative Toxicogenomics Database, MeSH D004731

Endotoxins results in decreased expression of mRNA:
- Ugt1a1, UGT1A6, Ugt2b1, Ugt2b15 (PMID 19356101)

Endotoxins results in decreased expression of protein:
- Cyp2c11, Cyp3a2 (PMID 15364003)
- ABCB1 (PMID 15740733)

Endotoxins results in increased expression of protein:
- Nos2 (PMID 15364003)

Interactions in context:
- Pioglitazone inhibits the reaction [Endotoxins results in decreased expression of CYP3A2 protein] (PMID 15364003)
- Dexamethasone inhibits the reaction [Endotoxins results in increased expression of NOS2 protein] (PMID 7537235)
- Endotoxins inhibits the reaction [Ozone results in increased expression of NOS2 mRNA] (PMID 8652180)
- Endotoxins inhibits the reaction [Ozone results in increased expression of NOS2 protein] (PMID 8652180)
- Endotoxins inhibits the reaction [[Ozone results in increased expression of NOS2 protein] which results in increased chemical synthesis of Nitric Oxide] (PMID 8652180)
- [Endotoxins results in increased expression of NOS2 protein] which results in increased chemical synthesis of Nitric Oxide (PMID 15364003)
- Pioglitazone inhibits the reaction [Endotoxins results in increased expression of NOS2 protein] (PMID 15364003)

Effects on cell and tissue processes:
- [[Cimetidine binds to and results in decreased activity of HRH2 protein] co-treated with [Diphenhydramine binds to and results in decreased activity of HRH1 protein]] inhibits the reaction [Endotoxins results in decreased regulation of blood pressure], in Blood Vessels (PMID 2414028)
- [Cimetidine binds to and results in decreased activity of HRH2 protein] inhibits the reaction [Endotoxins results in decreased regulation of blood pressure], in Blood Vessels (PMID 2414028)
- [Diphenhydramine binds to and results in decreased activity of HRH1 protein] inhibits the reaction [Endotoxins results in decreased regulation of blood pressure], in Blood Vessels (PMID 2414028)
- Endotoxins results in decreased regulation of blood pressure, in Blood Vessels (PMID 2414028)
- [[Cimetidine binds to and results in decreased activity of HRH2 protein] co-treated with [Diphenhydramine binds to and results in decreased activity of HRH1 protein]] inhibits the reaction [Endotoxins results in increased regulation of heart rate], in Heart (PMID 2414028)
- [Cimetidine binds to and results in decreased activity of HRH2 protein] inhibits the reaction [Endotoxins results in increased regulation of heart rate], in Heart (PMID 2414028)
- [Diphenhydramine binds to and results in decreased activity of HRH1 protein] inhibits the reaction [Endotoxins results in increased regulation of heart rate], in Heart (PMID 2414028)
- Endotoxins results in increased regulation of heart rate, in Heart (PMID 2414028)
